Equation: apo-[alkylcobalamin reductase] + methylcob(III)alamin + glutathione = S-methyl glutathione + cob(I)alamin-[alkylcobalamin reductase] + H(+)
Left side:
- apo-[alkylcobalamin reductase]: GENERIC:14731; reactive part an L-alpha amino acid residue (CHEBI:83228)
- methylcob(III)alamin [methylcobalamin]: CHEBI:28115; formula C63H91CoN13O14P, charge 0; SMILES CC1=C2N3[C@@H]4[C@H](CC(N)=O)[C@@]2(C)CCC(=O)NC[C@@H](C)OP(=O)([O-])O[C@H]2[C@@H](O)[C@H](O[C@@H]2CO)n2c[n+](c5cc(C)c(C)cc52)[Co-3]325(C)[N+]3=C1[C@@H](CCC(N)=O)C(C)(C)C3=CC1=[N+]2C(=C(C)C2=[N+]5[C@]4(C)[C@@](C)(CC(N)=O)[C@@H]2CCC(N)=O)[C@@](C)(CC(N)=O)[C@@H]1CCC(N)=O
- glutathione [glutathionate(1−)]: CHEBI:57925; formula C10H16N3O6S, charge -1; SMILES [NH3+][C@@H](CCC(=O)N[C@@H](CS)C(=O)NCC(=O)[O-])C(=O)[O-]
Right side:
- S-methyl glutathione [S-methyl glutathione(1−)]: CHEBI:141467; formula C11H18N3O6S, charge -1; SMILES CSC[C@H](NC(=O)CC[C@H]([NH3+])C(=O)[O-])C(=O)NCC(=O)[O-]
- cob(I)alamin-[alkylcobalamin reductase]: GENERIC:14730; reactive part cob(I)alamin (CHEBI:60488, position A); reactive part an L-alpha amino acid residue (CHEBI:83228, position B)
- H(+) [hydron]: CHEBI:15378; formula H, charge 1; SMILES [H+]
Reaction SMILES (left to right): *N[C@@H](*)C(*)=O.[H][C@]12[C@H](CC(N)=O)[C@@]3(C)CCC(=O)NC[C@@H](C)OP(=O)([O-])O[C@H]4[C@@H](O)[C@H](O[C@@H]4CO)N4/C=[N+](\C5=CC(C)=C(C)C=C54)[Co-3]456(C)N1C3=C(C)C1=[N+]4/C(=C\C3=[N+]5/C(=C(/C)C4=[N+]6[C@]2(C)[C@@](C)(CC(N)=O)[C@@H]4CCC(N)=O)[C@@](C)(CC(N)=O)[C@@H]3CCC(N)=O)C(C)(C)[C@@H]1CCC(N)=O.[NH3+][C@@H](CCC(=O)N[C@@H](CS)C(=O)NCC(=O)[O-])C(=O)[O-]>>CSC[C@H](NC(=O)CC[C@H]([NH3+])C(=O)[O-])C(=O)NCC(=O)[O-].[H][C@]12[C@H](CC(N)=O)[C@@]3(C)CCC(=O)NC[C@@H](C)OP(=O)([O-])O[C@H]4[C@@H](O)[C@H](O[C@@H]4CO)N4/C=[N+](\C5=CC(C)=C(C)C=C54)[Co-4]456N1/C3=C(/C)C1=[N+]4/C(=C\C3=[N+]5/C(=C(/C)C4=[N+]6[C@]2(C)[C@@](C)(CC(N)=O)[C@@H]4CCC(N)=O)[C@@](C)(CC(N)=O)[C@@H]3CCC(N)=O)C(C)(C)[C@@H]1CCC(N)=O.*N[C@@H](*)C(*)=O.[H+]
Status: approved, chemically balanced.
Specific form of: apo-[alkylcobalamin reductase] + an R-cob(III)alamin + glutathione = cob(I)alamin-[alkylcobalamin reductase] + an S-substituted glutathione + H(+) (RHEA:40719)

Enzymes curated in Swiss-Prot (5 proteins, 5 organisms):
- Homo sapiens (Human): MMACHC (Q9Y4U1; physiological direction left-to-right; experimental; PMID:19801555, PMID:22642810, PMID:25809485)
- Bos taurus (Bovine): MMACHC (Q5E9C8; physiological direction left-to-right; by similarity)
- Danio rerio (Zebrafish) (Brachydanio rerio): mmachc (Q5RFU5; physiological direction left-to-right; by similarity)
- Gallus gallus (Chicken): MMACHC (Q5ZL21; physiological direction left-to-right; by similarity)
- Mus musculus (Mouse): Mmachc (Q9CZD0; physiological direction left-to-right; by similarity)

Literature: PMID:19801555

Enzyme classification: EC 2.5.1.151, alkylcobalamin dealkylase
Rhea entry RHEA:63132.
